Organism: Bos taurus
Type: enzyme
General function: Involved in calcium ion binding

Associated metabolites:
Calcium

Protein: CDH15 protein (gene CDH15, UniProt A6QP71, BMDBP02794)